Regulon: SO3393 regulon
Organism: Shewanella sp W3-18-1
Source: RegPrecise 3
Regulator type: Transcription factor
Regulation mode: repressor
Size: 2 genes in 2 operons
Method: comparative genomics reconstruction; positions are relative to the first gene's start codon
Biological process: Drug resistance
Regulator family: TetR
Regulator locus tag: Sputw3181_1291
Regulog: SO3393 - Shewanellaceae

Regulated operons:
- SO3393. Sites: TCTTGAATGTGCATTCAAGA at -119 (score 7.2); ATTTGAATGAACATTCAAGT at -92 (score 5.4); TTTTGAATGTTTGTTCAAAA at -68 (score 5.5). Genes: SO3393 (Sputw3181_1291): Transcriptional regulator, TetR family.
- SO3392. Sites: TTTTGAACAAACATTCAAAA at -85 (score 5.5); ACTTGAATGTTCATTCAAAT at -61 (score 5.4); TCTTGAATGCACATTCAAGA at -34 (score 7.2). Genes: SO3392 (Sputw3181_1292): NADH-dependent flavin oxidoreductase, Oye family.
